Regulation of GPCR signaling
Role of Short Chain Fatty Acid Receptors in Intestinal Physiology and Pathophysiology. Medha Priyadarshini, et al. Compr Physiol. 2018 Jun 18;8(3):1091-1115. PMC6058973, F2

Regulation of GPCR signaling. Binding of agonist to the GPCR initiates a series of events: exchange of GDP for GTP on Gα subunit, dissociation of activated GTP-Gα and Gβγ dimer, stimulation of downstream effectors (depicted in ). To prevent overstimulation and assure receptor resensitization, GPCR signaling is regulated by multiple mechanisms (few are enumerated here; see Further Reading list for detailed description). (A) Regulator of G-protein signaling (RGS) proteins function as GTPase-activating proteins, enhance the intrinsic GTP hydrolysis activity of the Gα subunit resulting in generation of inactive GDP-Gα, and promoting the reassembly G-protein heterotrimer and its reassociation with the receptor. (B) GPCR kinases (GRK) phosphorylate specific residues on the intracellular domain of agonist-occupied receptor. Phosphorylated receptor recruits β arrestin that sterically hinders interaction of the receptor with G-protein, thus uncoupling the G-protein complex from the GPCR (termed as desensitization). (C) Binding to the phosphorylated GPCR activates arrestin enabling it to perform ligand regulated scaffolding functions. Activated β arrestin interacts with the endocytic machinery (clathrin and adaptor proteins) and initiates receptor internalization. (D-F) Internalized GPCR in GPCR-β arrestin endosome can have multiple fates. GPCR-β arrestin complex can (D) direct the assembly of signalosome by allowing coupling of mitogen-activated protein kinases propagating further signaling pathways, (E) be targeted for lysosomal degradation, or (F) GPCRs can be trafficked to recycling endosomes and recycled back to the plasma membrane for resensitization. (G) Ligand type can also determine course of GPCR signaling where biased agonists can specifically activate either G-protein or β arrestin-mediated signaling pathway. (H) Gene transcription can also affect the total membrane levels of the GPCR. Transcription can be regulated by various inflammatory mediators, which can activate transcription factors that bind directly like XBP-1 on FFA2 promoter or indirectly affect chromatin accessibility by altering acetylation/methylation of the promoter (IFNγ for GPR109a). (I) GPCRs can form oligomers (homodimers or heterodimers) that can regulate () cell surface delivery following receptor maturation or cellular trafficking following agonist activation, and () receptor pharmacology and signaling. Short chain fatty acid receptors (highlighted in blue color font) are noted if data exist on their regulatory mechanisms. FFA2/3, free fatty acid receptor 2/3; GPR109a, G-protein-coupled receptor 109a (, , , , , , , , , , ).

Text mining of the figure suggests these Homo sapiens genes: IFNG, STAT1, XBP1
